Target: MT-ND4
Organism: Homo sapiens
Identifier: P03905
Protein name: NADH-ubiquinone oxidoreductase chain 4

Regulation collected from pathway and interaction resources:
- ECSIT (Evolutionarily conserved signaling intermediate in Toll pathway, mitochondrial) acts on MT-ND4 [ACSN, HINT; PMID 15526035, 16200211, 16218961, 17344420, 20025615, 20816094, 24344204, 33961781]
- Binding partners, no direction known: APC [SPIKE; PMID 20936779]; GRB2 [SPIKE; PMID 20936779]

Intercellular roles and location: intracellular, transmembrane